Approaches of the Innate Immune System to Ameliorate Adaptive Immunotherapy for B-Cell Non-Hodgkin Lymphoma in Their Microenvironment
Approaches of the Innate Immune System to Ameliorate Adaptive Immunotherapy for B-Cell Non-Hodgkin Lymphoma in Their Microenvironment. Takashi Watanabe. Cancers (Basel). 2022 Jan;14(1):141. PMC8750340, F1

Engagement of CD47 (i.e.,”don’t eat me” signal) on lymphoma cells with SIRPα on macrophages causes activation and phosphorylation of SIRPα ITIM motifs and the recruitment of SHP-1 phosphatases (right) preventing myosin-IIA accumulation at the phagocytic synapse (left), which results in inhibiting lymphoma cell phagocytosis. IgG activates the FcγR receptor on the phagocyte and induces actin cytoskeleton assembly. IgG-opsonized target cells lacking CD47 results in binding FcγR, leading to activated assembly of paxillin, F-actin, and non-muscle myosin IIA at the phagocytic synapse (left). This F-actin assembly is independent of the signaling pathway of CD47. In contrast, parallel interactions with CD47 signals through SIRPα to inhibit myosin assembly and contraction contribute to efficient phagocytosis (right). αCD47 Abs, antiCD47 antibodies; APCs, antigen-presenting cells; FcγR, Fcγ receptor; IgG, immunoglobulin G; ITIM, immunoreceptor tyrosine-based inhibitory motif; MØ, macrophage; MHC, major histocompatibility complex; pTyr, phosphotyrosine; SHP-1, Src-homology 2 domain-containing protein tyrosine phosphatase-1; SIRPα, signal regulatory protein alpha.
